4'-methoxy-3',5,7-trihydroxyisoflavone
Rattus norvegicus, Comparative Toxicogenomics Database, MeSH C543998

4'-methoxy-3',5,7-trihydroxyisoflavone results in increased expression of mRNA:
- Ache, Prima1 (PMID 27019979)

Interactions in context:
- 4'-methoxy-3',5,7-trihydroxyisoflavone results in increased expression of and results in increased activity of ACHE protein (PMID 27019979)
